MNXR144381: phenol beta-glucosyltransferase

Reaction: UDP (MNXM1102128) + H(+) (MNXM1) + 3-O-beta-D-glucosyl-trans-caffeic acid (MNXM45186) = UDP-alpha-D-glucose (MNXM1364019) + caffeic acid (MNXM1370996)
Mass and charge balanced.
EC numbers: 2.4.1.35 (phenol beta-glucosyltransferase)

The same reaction in each source database:
- SABIO-RK 13059: UDPglucose + Caffeate = UDP + Caffeic acid 3-glucoside
